Rilmenidine
Rattus norvegicus, Comparative Toxicogenomics Database, MeSH D000077769

Effects on cell and tissue processes:
- Rilmenidine inhibits the reaction [Norepinephrine results in increased vasoconstriction], in Kidney (PMID 2575885)
- Rilmenidine results in increased vasoconstriction, in Aorta (PMID 2575885)
